Phenylalanine, tyrosine and tryptophan biosynthesis in Streptomyces albus J1074
Subsystem of Salb-GEM, a genome-scale metabolic model of Streptomyces albus J1074. It holds 1 reaction and 3 genes.
The model file names no subsystems; reactions are grouped by the subsystem or pathway that their identifiers have in BiGG, VMH, KEGG or MetaCyc, so a group may be only a fragment of its pathway.

1. chorismate pyruvate-lyase (amino-accepting; anthranilate-forming) (ATNS_nh4), EC 4.1.3.27
   chorismate + Ammonium → Anthranilate + H2O + H+ + Pyruvate  (cytoplasm)
   Genes: XNR_3034 or (XNR_5862 and XNR_4836) or XNR_3034 or (XNR_5862 and XNR_4836)
   Note: Included by getModelFromHomology